A KEGG ortholog group

[Functional classification]
  KEGG Orthology (KO) > Not Included in Pathway or Brite > Unclassified: genetic information processing > Viral proteins

The ortholog described above: Cytomegalovirus deoxyribonuclease
KEGG ortholog K27481
